Text mining of the figure suggests these Homo sapiens genes: IFNG, GZMB, FGFR1, CX3CL1, FGF2, NEDD4, CXCL10

Caption: Interactions between the PD-1/programmed death-ligand 1 (PD-L1), fibroblast growth factor receptor 1 (FGFR1) pathways, and chemokines. (A) Activation of the FGF/FGFR signaling pathway has been shown to upregulate PD-1 expression on effector T cells, while simultaneously suppressing the secretion of key cytotoxic mediators such as interferon-gamma (IFNγ) and granzyme B (GZMB). This dual effect contributes to diminished T cell-mediated antitumor immune responses, highlighting a potential mechanism of immune evasion in FGFR-driven tumors. In addition, FGFR1 activation facilitates macrophage recruitment to the tumor microenvironment by inducing the expression of the chemokine CX3CL1, thereby contributing to an immunosuppressive milieu that supports tumor progression; (B) FGF/FGFR signaling has been shown to suppress IFN-induced immune activation by downregulating the expression of MHC class I molecules, PD-L1, and the chemokine CXCL10. This immunosuppressive effect is mediated, in part, through the induction of suppressor of cytokine signaling 1 (SOCS1), which interferes with downstream IFN signaling. Conversely, FGF/FGFR signaling can also enhance PD-L1 expression via alternative pro-tumorigenic pathways. Specifically, activation of the JAK/STAT signaling cascade leads to transcriptional upregulation of PD-L1, while concurrent stimulation of the Hippo pathway effector YAP further promotes PD-L1 transcription. Together, these mechanisms contribute to tumor immune evasion by inhibiting antigen presentation and suppressing effector T cell recruitment and function. Conversely, FGFR1 signaling has also been implicated in the post-translational regulation of PD-L1 stability. Specifically, FGFR1 promotes the phosphorylation of the E3 ubiquitin ligase NEDD4, which in turn facilitates the ubiquitin-mediated proteasomal degradation of PD-L1. This mechanism may act as a counterbalance to transcriptional upregulation pathways, potentially modulating PD-L1 expression levels in a context-dependent manner and influencing tumor immune escape dynamics
Paper: Future perspectives: targeting fibroblast growth factor receptor 1 to enhance the efficacy of immunotherapy. Ilya Tsimafeyeu, et al. Explor Target Antitumor Ther. 2025;6(NA). PMC12179639, F2
Pathway figure: Interactions between the PD-1/programmed death-ligand 1 (PD-L1), fibroblast growth factor receptor 1 (FGFR1) pathways, and chemokines
